wasla (ZFIN:ZDB-GENE-070209-220)
GO-CAM causal activity model. Organism: Danio rerio.

Annotated activities:
- wasla acts causally upstream of or within thrombocyte differentiation [mutant phenotype: PMID 25010335]
- wasla acts causally upstream of or within macrophage differentiation [mutant phenotype: PMID 25010335]